MNXR197759: ribitol:NAD+ 2-oxidoreductase

Reaction: NADH (MNXM10) + alpha-D-ribulose (MNXM1371691) + H(+) (MNXM1) = ribitol (MNXM1820) + NAD(+) (MNXM8)
Mass and charge balanced.
EC numbers: 1.1.1.56 (ribitol 2-dehydrogenase)

The same reaction in each source database:
- KEGG R01895 (ribitol:NAD+ 2-oxidoreductase): Ribitol + NAD+ <=> D-Ribulose + NADH + H+
- ModelSEED rxn01383 (Ribitol:NAD+ 2-oxidoreductase; R01895; adonitol dehydrogenase; ribitol 2-dehydrogenase; ribitol dehydrogenase A (wild type); ribitol dehydrogenase B (mutant enzyme with different properties); ribitol dehydrogenase D (mutant enzyme with different properties); ribitol:NAD+ 2-oxidoreductase): NAD + Ribitol = NADH + H+ + D-Ribulose
- ModelSEED rxn15276 (Ribitol:NAD+ 2-oxidoreductase; R01895): NAD + Ribitol = NADH + H+ + alpha-D-Ribulose
